# GK, glycerol kinase (Homo sapiens)

Lipid-related gene in the LIPID MAPS Proteome Database (LMP001251). Gene ID 2710. UniProt P32189.

Synonyms: GK1; GKD
Map Location: Xp21.3
Summary: The protein encoded by this gene belongs to the FGGY kinase family. This protein is a key enzyme in the regulation of glycerol uptake and metabolism. It catalyzes the phosphorylation of glycerol by ATP, yielding ADP and glycerol-3-phosphate. Mutations in this gene are associated with glycerol kinase deficiency (GKD). Alternatively spliced transcript variants encoding different isoforms have been found for this gene. [provided by RefSeq, Mar 2011]
Similarity: Belongs to the FGGY kinase family.
KEGG pathways: Glycerolipid metabolism; PPAR signaling pathway
GO function: kinase activity (IEA); phosphotransferase activity, alcohol group as acceptor (IEA)
GO process: carbohydrate metabolic process (IEA)
Domains: Carbohydrate kinase, FGGY, C-terminal; Carbohydrate kinase, FGGY, N-terminal; Carbohydrate kinase, FGGY, conserved site